Organism: Homo sapiens

Regulation collected from pathway and interaction resources:
1. AR (Androgen receptor) regulates transcription of [this gene product] [HTRIdb; PMID 20610535]
2. FOXP3 (Forkhead box protein P3) regulates transcription of [this gene product] [HTRIdb; PMID 20554955]
3. Binding partners, no direction known: ACTN4 [HPRD, SPIKE; PMID 16713569]; PICK1 [HPRD, SPIKE; PMID 16713569]; POLR1H [HPRD, SPIKE; PMID 16713569]; [this gene product] [HINT, IntAct; PMID 21507954, 29945973]; TSC22D4 [HPRD, SPIKE; PMID 16713569]

Intercellular roles and location: intracellular

Target: SACS
Identifier: Q9NZJ4
Protein name: Sacsin